Organism: Rhodospirillum rubrum (strain ATCC 11170 / ATH 1.1.1 / DSM 467 / LMG 4362 / NCIMB 8255 / S1)

Sub-pathway: sulfite from sulfate
Step 1 of 3: Sulfate adenylyltransferase subunit 2, gene cysD (Rru_A2289), UniProt Q2RS06, EC 2.7.7.4
  sulfate + ATP + H(+) = adenosine 5'-phosphosulfate + diphosphate [RHEA:18133]
  Function: With CysN forms the ATP sulfurylase (ATPS) that catalyzes the adenylation of sulfate producing adenosine 5'-phosphosulfate (APS) and diphosphate, the first enzymatic step in sulfur assimilation pathway. APS synthesis involves the formation of a high-energy phosphoric-sulfuric acid anhydride bond driven by GTP hydrolysis by CysN coupled to ATP hydrolysis by CysD.
  Evidence for the pathway: by sequence model

Pathway: hydrogen sulfide biosynthesis (sulfur metabolism) in Rhodospirillum rubrum (strain ATCC 11170 / ATH 1.1.1 / DSM 467 / LMG 4362 / NCIMB 8255 / S1).
